Valine, leucine and isoleucine degradation in an organism that the file does not name
Subsystem of Published model iSS724, a genome-scale metabolic model of an organism that the file does not name. It holds 2 reactions.
The model file names no subsystems; reactions are grouped by the subsystem or pathway that their identifiers have in BiGG, VMH, KEGG or MetaCyc, so a group may be only a fragment of its pathway.

1. Methylmalonate-semialdehyde dehydrogenase (acylating) (MMSDH), EC 1.2.1.27
   COA + MMS + NAD -> CO2 + NADH + PROPCOA  (cytoplasm)

2. Methylglutaconyl-CoA hydratase (MGCH), EC 4.2.1.18
   MGCOA <-> H3MCOA  (cytoplasm)